MNXR130967: 3(or 17)beta-hydroxysteroid dehydrogenase

Reaction: 2 NADH + 2 H(+) + pentane-2,3-dione = 2,3-Pentanediol + 2 NAD(+)
Mass and charge balanced.
Compounds:
- NADH (MNXM10; chebi:57945), C21H27N7O14P2, charge -2, SMILES NC(=O)C1=CN([C@@H]2O[C@H](COP(=O)([O-])OP(=O)([O-])OC[C@H]3O[C@@H](N4C=NC5=C4N=CN=C5N)[C@H](O)[C@@H]3O)[C@@H](O)[C@H]2O)C=CC1
- H(+) (MNXM1; mnx:PROTON), H, charge 1, SMILES [H+]
- pentane-2,3-dione (MNXM73203; chebi:52774), C5H8O2, charge 0, SMILES CCC(=O)C(C)=O
- 2,3-Pentanediol (MNXM164080; sabiorkM:27260), C5H12O2, charge 0, SMILES CCC(O)C(C)O
- NAD(+) (MNXM8; chebi:57540), C21H26N7O14P2, charge -1, SMILES NC(=O)C1=CC=C[N+]([C@@H]2O[C@H](COP(=O)([O-])OP(=O)([O-])OC[C@H]3O[C@@H](N4C=NC5=C4N=CN=C5N)[C@H](O)[C@@H]3O)[C@@H](O)[C@H]2O)=C1
EC numbers: 1.1.1.51 (3(or 17)beta-hydroxysteroid dehydrogenase)

The same reaction in each source database:
- SABIO-RK 11974: 2 NADH + 2 H+ + 2,3-Pentanedione = 2 NAD+ + 2,3-Pentanediol
